superpathway of avenacin A biosynthesis (part 2 of 2)

Organisms with evidence: Avena strigosa
Source: PlantCyc 17.0

Reaction steps (part 2 of 2):
7. β-amyrin + a reduced [NADPH-hemoprotein reductase] + dioxygen => maniladiol + an oxidized [NADPH-hemoprotein reductase] + H2O (EC 1.14.14.63; RXN-15385)
   enzyme: cytochrome P450 dependent β-amyrin 16β-hydroxylase [Avena strigosa], encoded by SAD2; evidence: PMID 17124172, 22687421, 23940321. Note: The cDNA encoding a cytochrome P450 dependent monooxygenase of the subfamily CYP51H (CYP51H10) was isolated and sequenced from Avena strigosa. The molecular function as a potential cytochrome P450 monooxygenase was confirmed through a saponin deficient mutant (sad2) which was unable to further metabolize β-amyrin. The gene is a component of the so-called avenacin cluster of genes involved in avenacin biosynthesis in oat. The recombinant expression of CYP51H10 in yeast indicated the potential of the enzyme to oxidize β-amyrin in two positions, however the structure of the product was not determined. The cDNA of SAD2 was transiently expressed in leaves of Nicotiana benthamiana and shown, in coexpression with the Avena β-amyrin synthase (SAD1), to produce 12,13β-epoxy-16β-hydroxy-β-amyrin from β-amyrin. It appears that SAD2 catalyzes two reactions, the 16-hydroxylation of the β-amyrin D-ring and the 12,13β-epoxidation of the C-ring. The presumed intermediates, i.e. 16β-hydroxy-β-amyrin or 12,13β-epoxy-β-amyrin are not released during the reaction. Through molecular modeling and docking approaches a catalytic model was built which showed that both intermediates fit the active site pocket. Although the sequence of the reaction(s) was not strictly confirmed there are indications that the 16-hydroxylation is carried out before the 12,13β-epoxidation but this awaits further clarification. It could be demonstrated that SAD2 (CYP51H10), other than the sterol demethylases of the same clade, has undergone a neofunctionalization by the stereo- and regiospecifically catalyzation of 16β-hydroxylation and 12,13β-epoxidation of β-amyrin to yield 12,13β-epoxy-16β-hydroxy-β-amyrin via the intermediates 16β-hydroxy-β-amyrin or 12,13β-epoxy-β-amyrin. The expression of SAD2 (CYP51H10) is restricted to the epidermal cells of the root tips which coincides with the accumulation of the avenacins.
8. maniladiol + a reduced [NADPH-hemoprotein reductase] + dioxygen => 12,13β-epoxy-16β-hydroxy-β-amyrin + an oxidized [NADPH-hemoprotein reductase] + H2O (EC 1.14.14; RXN-15386)
   enzyme: cytochrome P450 dependent 16β-hydroxy-β-amyrin epoxidase [Avena strigosa], encoded by SAD2; evidence: PMID 17124172, 22687421, 23940321. Note: The cDNA encoding a cytochrome P450 dependent monooxygenase of the subfamily CYP51H (CYP51H10) was isolated and sequenced from Avena strigosa. The molecular function as a potential cytochrome P450 monooxygenase was confirmed through a saponin deficient mutant (sad2) which was unable to further metabolize β-amyrin. The gene is a component of the so-called avenacin cluster of genes involved in avenacin biosynthesis in oat. The recombinant expression of CYP51H10 in yeast indicated the potential of the enzyme to oxidize β-amyrin in two positions, however the structure of the product was not determined. The cDNA of SAD2 was transiently expressed in leaves of Nicotiana benthamiana and shown, in coexpression with the Avena β-amyrin synthase (SAD1), to produce 12,13β-epoxy-16β-hydroxy-β-amyrin from β-amyrin. It appears that SAD2 catalyzes two reactions, the 16-hydroxylation of the β-amyrin D-ring and the 12,13β-epoxidation of the C-ring. The presumed intermediates, i.e. 16β-hydroxy-β-amyrin or 12,13β-epoxy-β-amyrin are not released during the reaction. Through molecular modeling and docking approaches a catalytic model was built which showed that both intermediates fit the active site pocket. Although the sequence of the reaction(s) was not strictly confirmed there are indications that the 16-hydroxylation is carried out before the 12,13β-epoxidation but this awaits further clarification. It could be demonstrated that SAD2 (CYP51H10), other than the sterol demethylases of the same clade, has undergone a neofunctionalization by the stereo- and regiospecifically catalyzation of 16β-hydroxylation and 12,13β-epoxidation of β-amyrin to yield 12,13β-epoxy-16β-hydroxy-β-amyrin via the intermediates 16β-hydroxy-β-amyrin or 12,13β-epoxy-β-amyrin. The expression of SAD2 (CYP51H10) is restricted to the epidermal cells of the root tips which coincides with the accumulation of the avenacins.
9. β-amyrin + a reduced [NADPH-hemoprotein reductase] + dioxygen => 12,13β-epoxy-β-amyrin + an oxidized [NADPH-hemoprotein reductase] + H2O (EC 1.14.14; RXN-15383)
   enzyme: cytochrome P450 dependent β-amyrin 12,13β-epoxidase [Avena strigosa], encoded by SAD2; evidence: PMID 17124172, 22687421, 23940321. Note: The cDNA encoding a cytochrome P450 dependent monooxygenase of the subfamily CYP51H (CYP51H10) was isolated and sequenced from Avena strigosa. The molecular function as a potential cytochrome P450 monooxygenase was confirmed through a saponin deficient mutant (sad2) which was unable to further metabolize β-amyrin. The gene is a component of the so-called avenacin cluster of genes involved in avenacin biosynthesis in oat. The recombinant expression of CYP51H10 in yeast indicated the potential of the enzyme to oxidize β-amyrin in two positions, however the structure of the product was not determined. The cDNA of SAD2 was transiently expressed in leaves of Nicotiana benthamiana and shown, in coexpression with the Avena β-amyrin synthase (SAD1), to produce 12,13β-epoxy-16β-hydroxy-β-amyrin from β-amyrin. It appears that SAD2 catalyzes two reactions, the 16-hydroxylation of the β-amyrin D-ring and the 12,13β-epoxidation of the C-ring. The presumed intermediates, i.e. 16β-hydroxy-β-amyrin or 12,13β-epoxy-β-amyrin are not released during the reaction. Through molecular modeling and docking approaches a catalytic model was built which showed that both intermediates fit the active site pocket. Although the sequence of the reaction(s) was not strictly confirmed there are indications that the 16-hydroxylation is carried out before the 12,13β-epoxidation but this awaits further clarification. It could be demonstrated that SAD2 (CYP51H10), other than the sterol demethylases of the same clade, has undergone a neofunctionalization by the stereo- and regiospecifically catalyzation of 16β-hydroxylation and 12,13β-epoxidation of β-amyrin to yield 12,13β-epoxy-16β-hydroxy-β-amyrin via the intermediates 16β-hydroxy-β-amyrin or 12,13β-epoxy-β-amyrin. The expression of SAD2 (CYP51H10) is restricted to the epidermal cells of the root tips which coincides with the accumulation of the avenacins.
   follows step 6
10. 12,13β-epoxy-β-amyrin + a reduced [NADPH-hemoprotein reductase] + dioxygen => 12,13β-epoxy-16β-hydroxy-β-amyrin + an oxidized [NADPH-hemoprotein reductase] + H2O (EC 1.14.14; RXN-15384)
   enzyme: cytochrome P450 dependent 12,13β-epoxy-β-amyrin hydroxylase [Avena strigosa], encoded by SAD2; evidence: PMID 17124172, 22687421, 23940321. Note: The cDNA encoding a cytochrome P450 dependent monooxygenase of the subfamily CYP51H (CYP51H10) was isolated and sequenced from Avena strigosa. The molecular function as a potential cytochrome P450 monooxygenase was confirmed through a saponin deficient mutant (sad2) which was unable to further metabolize β-amyrin. The gene is a component of the so-called avenacin cluster of genes involved in avenacin biosynthesis in oat. The recombinant expression of CYP51H10 in yeast indicated the potential of the enzyme to oxidize β-amyrin in two positions, however the structure of the product was not determined. The cDNA of SAD2 was transiently expressed in leaves of Nicotiana benthamiana and shown, in coexpression with the Avena β-amyrin synthase (SAD1), to produce 12,13β-epoxy-16β-hydroxy-β-amyrin from β-amyrin. It appears that SAD2 catalyzes two reactions, the 16-hydroxylation of the β-amyrin D-ring and the 12,13β-epoxidation of the C-ring. The presumed intermediates, i.e. 16β-hydroxy-β-amyrin or 12,13β-epoxy-β-amyrin are not released during the reaction. Through molecular modeling and docking approaches a catalytic model was built which showed that both intermediates fit the active site pocket. Although the sequence of the reaction(s) was not strictly confirmed there are indications that the 16-hydroxylation is carried out before the 12,13β-epoxidation but this awaits further clarification. It could be demonstrated that SAD2 (CYP51H10), other than the sterol demethylases of the same clade, has undergone a neofunctionalization by the stereo- and regiospecifically catalyzation of 16β-hydroxylation and 12,13β-epoxidation of β-amyrin to yield 12,13β-epoxy-16β-hydroxy-β-amyrin via the intermediates 16β-hydroxy-β-amyrin or 12,13β-epoxy-β-amyrin. The expression of SAD2 (CYP51H10) is restricted to the epidermal cells of the root tips which coincides with the accumulation of the avenacins.
11. 12,13β-epoxy-16β-hydroxy-β-amyrin => monodeglucosyl des-acyl avenacin A (RXN-15392)
   no enzyme is linked to this step in the database
   follows step 8
12. monodeglucosyl des-acyl avenacin A + UDP-α-D-glucose => des-acyl avenacin A + UDP + H+ (EC 2.4.1; RXN-15391)
   enzyme: monodeglucosyl des-acylavenacin A glucosyltransferase [Avena strigosa], encoded by SAD4; evidence: PMID 18203919. Note: A mutant deficient in avenacin A-1 biosynthesis (sad4) which accumulated incompletely glucosylated avenacin A-1, i.e. monodeglucosyl avenacin A-1 was identified in a screen utilizing the specific fluorescence of the various avenacin intermediates acylated with N-methylanthraniloyl-β-D-glucopyranose. Unlike other sad mutants which show no phenotypic anomaly in comparison to the wild-type, sad3 mutants have stunted roots, less root hairs and accumulate callose. The sad4 mutant is characterized by a mixture of avenacin A-1 and monodeglucosyl avenacin A-1 occurring in the plants. The SAD4 gene is unlinked to the avenacin biosynthetic gene cluster and probably involved in other cell processes as well. Utilizing double mutants of sad1 and sad 4 it appears that the formed monodeglucosyl avenacin A-1 is the cause rather than the result of the observed root abnormality as the sad1/sad1 double mutants, not producing avenacins at all, show no difference in root growth and morphology whereas the sad1/sad1/sad4/sad4 mutants accumulate monodeglucosyl avenacin A-1 accompanied with the aberrant root features. However, in the latter case it appears that the concentration of monodeglucosyl avenacin A-1 determines the damage on the roots which is less severe that caused by the loss of the SAD3 gene. It remains to be shown where in the pathway the presumed avenacin A glucoyltransferase operates, before or after acylation, i.e. forming des-acyl avenacin A from monodeglucosyl des-acyl avenacin A followed by acylation or generating monodeglucosyl avenacin A-1 from an a acylated form of avenacin.
   enzyme: monodeglucosyl des-acylavenacin A glucosyltransferase [Avena strigosa], encoded by SAD3; evidence: PMID 18203919. Note: A mutant deficient in avenacin A-1 biosynthesis (sad3) which accumulated incompletely glucosylated avenacin A-1, i.e. monodeglucosyl avenacin A-1 was identified in a screen utilizing the specific fluorescence of the various avenacin intermediates acylated with N-methylanthraniloyl-β-D-glucopyranose. Unlike other sad mutants which show no phenotypic anomaly in comparison to the wild-type, sad3 mutants have stunted roots, less root hairs and accumulate callose. The sad3 mutant is characterized by only traces of avenacin A-1 and mostly monodeglucosyl avenacin A-1 occurring in the plants. The SAD3 gene has been found part of the avenacin biosynthetic gene cluster and is mapped closely to the β-amyrin synthase (SAD1). Utilizing double mutants of sad1 and sad 3 it appears that the formed monodeglucosyl avenacin A-1 is the cause rather than the result of the observed root abnormality as the sad1/sad1 double mutants, not producing avenacins at all, show no difference in root growth and morphology whereas the sad1/sad1/sad3/sad3 mutants accumulate almost exclusively monodeglucosyl avenacin A-1 accompanied with the aberrant root features. It remains to be shown where in the pathway the presumed avenacin A glucoyltransferase operates, before or after acylation, i.e. forming des-acyl avenacin A from monodeglucosyl des-acyl avenacin A followed by acylation or generating monodeglucosyl avenacin A-1 from an a acylated form of avenacin.
13. des-acyl avenacin A + N-methylanthraniloyl-β-D-glucopyranose => avenacin A-1 + D-glucopyranose (EC 2.3.1; RXN-15388)
   enzyme: SCPL N-methylanthraniloyl-β-D-glucose desacyl-avenacin A acyltransferase [Avena strigosa], encoded by G-18047; located in vacuole; evidence: PMID 19684243. Note: The gene (SAD7) encoding for a SCPL desacyl avenacin acyltransferase (SCPL1) has been identified through screening of fluorescence mutants of Avena strigosa. The sad7 mutants accumulate des-acyl avenacin A and N-methylanthraniloyl-β-D-glucopyranose indicating the blockage of the acylation reaction. SAD7 is part of the avenacin biosynthetic gene cluster, is a serine carboxypeptidase like (SCPL) protein and uses O-glucose ester as acyl donors. The heterodimeric protein is posttranslational processed and has been shown through mRNA in situ hybridization to be localized within the epidermal cells of the root tip, more specifically in the vacuole of those cells which is indicated by the corresponding signal peptide of the protein and antisera raised against SCPL1 [PMID 23532069, 19684243]. The molecular function as SCPL desacyl-avenacin A acyltransferase has been demonstrated by transient expression of the gene in leaves of Nicotiana benthamiana showing that SCPL1 accepted N-methylanthraniloyl-β-D-glucopyranose, benzoyl-β-D-glucopyranose and anthraniloyl-O-glucopyranose as acyl-donors catalyzing the acylation of des-acyl avenacin A and yielding avenacin A-1, avenacin A-2 and des-methyl avenacin A-1, respectively. SAD7 is also the acyltransferase which catalyzes the formation of avenacin B-1 and avenacin B-2.

Genes (32): ANMT, SAD9, SAD10, UGT74H6, UGT74F1, Glyma.08G125600, UGT74F2, Lj4g0022296, G-18047, AT1G78950, TAS, AS1, KcMS, FRS, GLS, AT1G78955, AT1G78500, RsM1, RsM2, AvbAS1, bAS1, OSCPNY1, LUP1, AS, LUP2, bas1, TTS2, BgbAS, TTS1, SAD2, SAD4, SAD3
